Organism: Plasmodium falciparum 3D7
Source: Malaria Parasite Metabolic Pathways (MPMP)

Roles in the map and the genes that fill them:
- PF3D7_1342700
- PF3D7_0708100: DNA-directed RNA polymerases I, II, and III subunit RPABC5, putative
- PF3D7_1364800: DNA-directed RNA polymerases I, II, and III subunit RPABC1, putative
- PF3D7_0303300: DNA-directed RNA polymerases I, II, and III subunit RPABC2, putative
- PF3D7_1213700: DNA-directed RNA polymerases I, II, and III subunit RPABC3, putative
- PF3D7_0318200: DNA-directed RNA polymerase II subunit RPB1
- PF3D7_1304900: DNA-directed RNA polymerase II subunit RPB11, putative
- PF3D7_0215700: DNA-directed RNA polymerase II subunit RPB2
- PF3D7_0923000: DNA-directed RNA polymerase II subunit RPB3
- PF3D7_0205500: DNA-directed RNA polymerase II 16 kDa subunit, putative
- PF3D7_1027400
- PF3D7_0110400: DNA-directed RNA polymerase II subunit RPB9, putative
- PF3D7_0822100: mediator of RNA polymerase II transcription subunit 7, putative
- PF3D7_1475000: mediator of RNA polymerase ii transcription subunit 31, putative
- PF3D7_1112500
- PF3D7_0213900: rtr1 domain-containing protein, putative
- PF3D7_1308100
- PF3D7_1146600: ooocyst rupture protein 1, putative
- PF3D7_1439500: oocyst rupture protein 2, putative
- PF3D7_0716400
- PF3D7_1250700: transcription initiation factor iia subunit 2, putative
- PF3D7_0933700: conserved Plasmodium protein, unknown function
- PF3D7_0110800
- PF3D7_0508400: conserved protein, unknown function
- PF3D7_1234100: bromodomain protein 5
- PF3D7_0724700
- PF3D7_0929000: transcription initiation factor TFIID subunit 7, putative
- PF3D7_0506200
- PF3D7_1428800
- PF3D7_0522200: transcription initiation factor TFIID subunit 10, putative
- PF3D7_0717300: transcription initiation factor IIE subunit alpha, putative
- PF3D7_1326700: conserved apicomplexan protein, unknown function
- PF3D7_0323600: bsd domain-containing protein, putative
- PF3D7_1441900: RNA polymerase II transcription factor B subunit 5, putative
- PF3D7_1304700: cyclin
- PF3D7_0512300
- PF3D7_1353500
- PF3D7_1314900: general transcription factor IIH subunit 2
- PF3D7_1244200
- PF3D7_1037600: TFIIH basal transcription factor complex helicase XBP subunit, putative
- PF3D7_0934100
- PF3D7_1144600: transcription initiation factor IIF subunit beta, putative
- PF3D7_0811300
- PF3D7_0507600: protein caf40, putative
- PF3D7_0107200: ccr4 domain-containing protein 3, putative
- PF3D7_0319200: ccr4 domain-containing protein 4, putative
- PF3D7_0519500
- PF3D7_1103800: CCR4-NOT transcription complex subunit not1-g, putative
- PF3D7_1417200: CCR4-NOT transcription complex subunit not1, putative
- PF3D7_1128600: CCR4-NOT transcription complex subunit 2, putative
- PF3D7_1006100: CCR4-NOT transcription complex subunit 5, putative
- PF3D7_1235300: CCR4-NOT transcription complex subunit 4, putative
- PF3D7_1426100: transcription factor btf3, putative
- PF3D7_1128200: multiprotein bridging factor type 1, putative
- PF3D7_1030000
- PF3D7_0610900: transcription elongation factor SPT5, putative
- PF3D7_1406200: conserved Plasmodium protein, unknown function
- PF3D7_0714500: transcription elongation factor s-II, putative
- PF3D7_1406100: tubby domain-containing protein, putative
- PF3D7_0715100: C-Myc-binding protein, putative
- PF3D7_0320900
- PF3D7_0617800: histone H2A
- PF3D7_0714000: histone H2B variant
- PF3D7_1105100
- PF3D7_1333700: histone H3-like centromeric protein CSE4
- PF3D7_0610400: histone H3
- PF3D7_0617900: histone H3 variant
- PF3D7_1105000
- PF3D7_1033700: bromodomain protein 2
- PF3D7_1475600: bromodomain protein 4, putative, bdp4
- PF3D7_0110500: bromodomain protein 3, putative; bdp3
- PF3D7_1212900: bromodomain protein 2, putative
- PF3D7_1140700: chromo domain-containing protein, putative
- PF3D7_1220900
- PF3D7_0218700: pre-mRNA-processing protein 45, putative
- PF3D7_0624600: iswi chromatin-remodeling complex atpase
- PF3D7_1023900
- PF3D7_0216000
- PF3D7_1357500: DNA helicase, putative
- PF3D7_0820000: helicase SRCAP, putative Snf2-related CBP activator, putative
- PF3D7_0604600
- PF3D7_0818700: DNA helicase, putative
- PF3D7_1104200: chromatin remodeling protein
- PF3D7_0912100: zinc finger protein, putative
- PF3D7_1433300: histone-binding protein rbbp7, putative,
- PF3D7_0110700
- PF3D7_0501800: chromatin assembly factor 1 subunit a CAF1A
- PF3D7_1441400: FACT complex subunit SSRP1, putative
- PF3D7_0517400: FACT complex subunit SPT16, putative
- PF3D7_0809700
- PF3D7_1106000: RuvB-like helicase 2
- PF3D7_1362200: RuvB-like helicase 3
- PF3D7_1464000: YL1 nuclear protein, putative
- PF3D7_0628600: DNA methyltransferase 1-associated protein 1, putative
- PF3D7_0919000: nucleosome assembly protein
- PF3D7_1203700: nucleosome assembly protein
- PF3D7_1202900: high mobility group protein B1
- PF3D7_0817900: high mobility group protein B2
- PF3D7_1359200: high mobility group protein B4, putative
- PF3D7_1350700: N6-adenine-specific methylase, putative
- PF3D7_1118600
- PF3D7_0823300
- PF3D7_0805400: acetyltransferase, putative
- PF3D7_1003300: N-terminal acetyltransferase A complex catalytic subunit ARD1, putative
- PF3D7_1323300: acetyltransferase, GNAT family, putative
- PF3D7_1437000: N-acetyltransferase, putative
- PF3D7_0109500
- PF3D7_0629000: Glucosamine-6P N-acetyltransferase
- PF3D7_1008000: histone deacetylase 2
- PF3D7_1472200: histone deacetylase, putative
- PF3D7_0925700: histone deacetylase 1
- PF3D7_1328800: transcriptional regulatory protein sir2a
- PF3D7_1451400: transcriptional regulatory protein sir2b
- PF3D7_0809900: jmjc domain-containing protein 1, putative
- PF3D7_1303800: conserved Plasmodium protein, unknown function
- PF3D7_1322100: set domain-containing protein 2
- PF3D7_0827800: SET domain protein, putative
- PF3D7_1115200: histone-lysine n-methyltransferase set7
- PF3D7_0403900: SET domain protein, putative
- PF3D7_0629700: SET domain protein, putative
- PF3D7_1214200: histone-lysine n-methyltransferase SET5
- PF3D7_0711400
- PF3D7_0807000: YEATS domain-containing protein, putative
- PF3D7_1305200: AP2 domain transcription factor, putative
- PF3D7_1429200: AP2 domain transcription factor AP2-O3, putative
- PF3D7_0611200: ap2 domain transcription factor ap2-exp2
- PF3D7_0802100
- PF3D7_1115500
- PF3D7_1456000: AP2 domain transcription factorAP2-HC
- PF3D7_0516800: AP2 domain transcription factor AP2-O2, putative
- PF3D7_0604100
- PF3D7_0613800
- PF3D7_1317200
- PF3D7_0404100: AP2 domain transcription factor AP2-SP2, putative
- PF3D7_0730300: AP2 domain transcription factor AP2-L, putative
- PF3D7_1408200: AP2 domain transcription factor AP2-G2
- PF3D7_1466400
- PF3D7_0622900
- PF3D7_1107800: AP2 domain transcription factor, putative
- PF3D7_1139300: ap2 domain transcription factor ap2-g5, putative
- PF3D7_1143100
- PF3D7_1342900: ap2 domain transcription factor ap2-hs
- PF3D7_0420300: AP2 domain transcription factor
- PF3D7_1222600: AP2 domain transcription factor AP-G
- PF3D7_1007700
- PF3D7_1350900
- PF3D7_1449500: AP2 domain transcription factor, putative, AP2-O5
- PF3D7_0934400: AP2 domain transcription factor, putative
- PF3D7_1222400: AP2 domain transcription factor
- PF3D7_1239200: transcription factor with AP2 domain(s)
- PF3D7_1307900: tripartite motif protein, putative
- PF3D7_1440400: zinc finger protein, putative
- PF3D7_0308100: zinc finger protein, putative
- PF3D7_0517900: zinc finger protein, putative
- PF3D7_0729700: zinc finger protein, putative
- PF3D7_0602200
- PF3D7_0607100: MYND finger protein, putative
- PF3D7_1009400
- PF3D7_1450400: E3 ubiquitin-protein ligase znf598, putative
- PF3D7_1458600: zinc finger protein, putative
- PF3D7_1464400: zinc finger protein, putative
- PF3D7_1468900: zinc finger protein, putative
- PF3D7_1473900: conserved Plasmodium protein, unknown function
- PF3D7_0315800
- PF3D7_0407600
- PF3D7_0409800: zinc finger protein, putative
- PF3D7_1209100: conserved Plasmodium protein, unknown function
- PF3D7_1209300: telomere repeat-binding zinc finger protein, putative
- PF3D7_1243100: zinc finger protein, putative
- PF3D7_0909700: FHA domain protein, putative
- PF3D7_1205500: zinc finger protein, putative
- PF3D7_0818100: zinc finger protein, putative
- PF3D7_1008600: zinc finger (ccch type) protein, putative
- PF3D7_1019300: zinc finger protein, putative
- PF3D7_1134600: zinc finger protein, putative
- PF3D7_1358600: zinc finger protein, putative
- PF3D7_1425600: zinc finger protein, putative
- PF3D7_1443800: pre-mrna-splicing factor cwc24
- PF3D7_1464200: zinc finger ccch domain-containing protein, putative
- PF3D7_1468400: zinc finger protein, putative
- PF3D7_0522900
- PF3D7_0525000
- PF3D7_0602000: zinc finger protein, putative
- PF3D7_0906600: zinc finger protein, putative
- PF3D7_0927200
- PF3D7_1210200: zinc finger protein, putative
- PF3D7_1119300: splicing factor U2AF small subunit, putative
- PF3D7_1014600: transcriptional coactivator ADA2
- PF3D7_1225200: DNA-binding protein, putative
- PF3D7_1205800: high mobility group protein B3, putative
- PF3D7_1123000: conserved Plasmodium protein, unknown function
- PF3D7_1315800: transcription factor MYB1
- PF3D7_1033600: pre-mRNA-splicing factor cef1, putative
- PF3D7_1216900: DNA-binding chaperone, putative
- PF3D7_1309800: homeobox-like domain-containing protein, putative
- PF3D7_0109600
- PF3D7_0802800: serine/threonine protein phosphatase 2B catalytic subunit A
- PF3D7_1451700: calcineurin subunit B
- PF3D7_0423200: BSD-domain protein, putative
- PF3D7_0914900: BSD-domain protein, putative
- PF3D7_0925600: zinc binding protein (Yippee), putative
- PF3D7_1008100
- PF3D7_1141800
- PF3D7_1221000: histone-lysine N-methyltransferase, H3 lysine-4 specific
- PF3D7_1239300
- PF3D7_0615700: tho complex subunit 4, putative

This is the pathway Transcription associated proteins implicated in the transcriptional machinery

Category: Genetic Information Processing > Transcription - RNA modification and degradation
